Type: protein
Organism: Homo sapiens

Targets:
- [this protein] up-regulates [this protein] by phosphorylation at Tyr753, Tyr754, Tyr749. PMID 8702477
- [this protein] stabilizes MLKL by phosphorylation at Tyr376. PMID 31230815

Regulator: MERTK
Identifier: Q12866
Protein name: Tyrosine-protein kinase Mer